RHEA:36527: (11Z)-eicosenoyl-CoA + malonyl-CoA + H(+) = 3-oxo-(13Z)-docosenoyl-CoA + CO2 + CoA

Left side:
- (11Z)-eicosenoyl-CoA [(11Z)-eicosenoyl-CoA(4−)]: CHEBI:74069; formula C41H68N7O17P3S, charge -4; SMILES CCCCCCCC/C=C\CCCCCCCCCC(=O)SCCNC(=O)CCNC(=O)[C@H](O)C(C)(C)COP(=O)([O-])OP(=O)([O-])OC[C@H]1O[C@@H](n2cnc3c(N)ncnc32)[C@H](O)[C@@H]1OP(=O)([O-])[O-]
- malonyl-CoA [malonyl-CoA(5−)]: CHEBI:57384; formula C24H33N7O19P3S, charge -5; SMILES CC(C)(COP(=O)([O-])OP(=O)([O-])OC[C@H]1O[C@@H](n2cnc3c(N)ncnc32)[C@H](O)[C@@H]1OP(=O)([O-])[O-])[C@@H](O)C(=O)NCCC(=O)NCCSC(=O)CC(=O)[O-]
- H(+) [hydron]: CHEBI:15378; formula H, charge 1; SMILES [H+]
Right side:
- 3-oxo-(13Z)-docosenoyl-CoA [(13Z)-3-oxodocosenoyl-CoA(4−)]: CHEBI:74070; formula C43H70N7O18P3S, charge -4; SMILES CCCCCCCC/C=C\CCCCCCCCCC(=O)CC(=O)SCCNC(=O)CCNC(=O)[C@H](O)C(C)(C)COP(=O)([O-])OP(=O)([O-])OC[C@H]1O[C@@H](n2cnc3c(N)ncnc32)[C@H](O)[C@@H]1OP(=O)([O-])[O-]
- CO2 [carbon dioxide]: CHEBI:16526; formula CO2, charge 0; SMILES O=C=O
- CoA [coenzyme A(4−)]: CHEBI:57287; formula C21H32N7O16P3S, charge -4; SMILES CC(C)(COP(=O)([O-])OP(=O)([O-])OC[C@H]1O[C@@H](n2cnc3c(N)ncnc32)[C@H](O)[C@@H]1OP(=O)([O-])[O-])[C@@H](O)C(=O)NCCC(=O)NCCS
Reaction SMILES (left to right): CCCCCCCC/C=C\CCCCCCCCCC(=O)SCCNC(=O)CCNC(=O)[C@H](O)C(C)(C)COP(=O)([O-])OP(=O)([O-])OC[C@H]1O[C@@H](N2C=NC3=C2N=CN=C3N)[C@H](O)[C@@H]1OP(=O)([O-])[O-].CC(C)(COP(=O)([O-])OP(=O)([O-])OC[C@H]1O[C@@H](N2C=NC3=C2N=CN=C3N)[C@H](O)[C@@H]1OP(=O)([O-])[O-])[C@@H](O)C(=O)NCCC(=O)NCCSC(=O)CC(=O)[O-].[H+]>>CCCCCCCC/C=C\CCCCCCCCCC(=O)CC(=O)SCCNC(=O)CCNC(=O)[C@H](O)C(C)(C)COP(=O)([O-])OP(=O)([O-])OC[C@H]1O[C@@H](N2C=NC3=C2N=CN=C3N)[C@H](O)[C@@H]1OP(=O)([O-])[O-].O=C=O.CC(C)(COP(=O)([O-])OP(=O)([O-])OC[C@H]1O[C@@H](N2C=NC3=C2N=CN=C3N)[C@H](O)[C@@H]1OP(=O)([O-])[O-])[C@@H](O)C(=O)NCCC(=O)NCCS
Status: approved, chemically balanced.
Specific form of: a long-chain fatty acyl-CoA + malonyl-CoA + H(+) = a long-chain 3-oxo-fatty acyl-CoA + CO2 + CoA (RHEA:87635)

Enzymes curated in Swiss-Prot (2 proteins, 2 organisms):
- Homo sapiens (Human): ELOVL1, Very long chain fatty acid elongase 1 (Q9BW60; physiological direction left-to-right; experimental; PMID:20937905)
- Mus musculus (Mouse): Elovl1, Very long chain fatty acid elongase 1 (Q9JLJ5; by similarity)

Literature: PMID:20937905
